MNXR144609: (-)-sophorol:NADP+ oxidoreductase

Reaction: (-)-Sophorol + NADP(+) = NADPH + (3R,4R)-7,2'-dihydroxy-4'-methoxyisoflavanol
Not balanced or not checked.
Compounds:
- (-)-Sophorol (MNXM5353; chebi:80395), C16H12O6, charge 0, SMILES O=C1C2=CC=C(O)C=C2OC[C@H]1C1=C(O)C=C2OCOC2=C1
- NADP(+) (MNXM5; chebi:58349), C21H25N7O17P3, charge -3, SMILES NC(=O)C1=CC=C[N+]([C@@H]2O[C@H](COP(=O)([O-])OP(=O)([O-])OC[C@H]3O[C@@H](N4C=NC5=C4N=CN=C5N)[C@H](OP(=O)([O-])[O-])[C@@H]3O)[C@@H](O)[C@H]2O)=C1
- NADPH (MNXM738702; chebi:57783), C21H26N7O17P3, charge -4, SMILES NC(=O)C1=CN([C@@H]2O[C@H](COP(=O)([O-])OP(=O)([O-])OC[C@H]3O[C@@H](N4C=NC5=C4N=CN=C5N)[C@H](OP(=O)([O-])[O-])[C@@H]3O)[C@@H](O)[C@H]2O)C=CC1
- (3R,4R)-7,2'-dihydroxy-4'-methoxyisoflavanol (MNXM739657; chebi:72646), C16H16O5, charge 0, SMILES COC1=CC(O)=C([C@@H]2COC3=CC(O)=CC=C3[C@@H]2O)C=C1
EC numbers: 1.3.1.45 (2'-hydroxyisoflavone reductase)

The same reaction in each source database:
- ModelSEED rxn07565 ((-)-sophorol:NADP+ oxidoreductase; R07751): NADPH + H+ + DMI = NADP + (-)-Sophorol
